One subsystem of iLJ478, a genome-scale metabolic model of Thermotoga maritima MSB8: 7 reactions and 7 genes.

1. L hydroxyproline reductase  NADP, EC 1.5.1.2, 1.5.1.12
   L 1 Pyrroline 3 hydroxy 5 carboxylate + 2 H+ + NADPH => Trans 4 Hydroxy L proline + NADP+  (cytosol)
   Genes: TM0578
   KEGG R03293; MetaNetX MNXR100699

2. Ornithine transaminase, EC 2.6.1.13
   2-Oxoglutarate + Ornithine => L-Glutamate 5-semialdehyde + L-Glutamate  (cytosol)
   Genes: TM1785
   Rhea 25163, 25161; KEGG R00667; MetaNetX MNXR102220

3. L-glutamate 5-semialdehyde dehydratase (spontaneous)
   L-Glutamate 5-semialdehyde <=> 1-Pyrroline-5-carboxylate + H2O + H+  (cytosol)
   Genes: S_0001
   Rhea 28237, 28234; KEGG R03314; MetaNetX MNXR99897

4. Pyrroline-5-carboxylate reductase, EC 1.5.1.2
   1-Pyrroline-5-carboxylate + 2 H+ + NADPH <=> NADP+ + L-Proline  (cytosol)
   Genes: TM0578
   Rhea 14111, 14112; KEGG R01251; MetaNetX MNXR102302

5. Glutamate 5-kinase, EC 2.7.2.11
   ATP + L-Glutamate => ADP + L-Glutamate 5-phosphate  (cytosol)
   Genes: TM0294
   Rhea 14878, 14880; KEGG R00239; MetaNetX MNXR100277

6. Glutamate-5-semialdehyde dehydrogenase, EC 1.2.1.41
   L-Glutamate 5-phosphate + H+ + NADPH => L-Glutamate 5-semialdehyde + NADP+ + Phosphate  (cytosol)
   Genes: proA
   Rhea 19541, 19543; KEGG R03313; MetaNetX MNXR99896

7. L erythro 4 Hydroxyglutamate2 oxoglutarate aminotransferase, EC 2.6.1.23
   2-Oxoglutarate + L erythro 4 Hydroxyglutamate => 4 Hydroxy 2 oxoglutarate + L-Glutamate  (cytosol)
   Genes: TM1698 or TM1255
   MetaNetX MNXR97908

Genes: S_0001, TM0294, proA, TM0578, TM1785, TM1698, TM1255

Subsystem: Proline Biosynthesis